Pathway figure: Mammalian target of rapamycin (mTOR) pathway regulates T-cell activation, differentiation and migration
Paper: Molecular mechanisms of metabolic reprogramming in proliferating cells: implications for T-cell-mediated immunity. Federica M Marelli-Berg, et al. Immunology. 2012 Aug;136(4):363-369. PMC3401974, F2
Text mining of the figure suggests these Homo sapiens genes: APC, CD28, MTOR, CD4, CCR7

Caption: The mammalian target of rapamycin (mTOR) pathway regulates T-cell activation, differentiation and migration. (a) Downstream of T-cell receptor (TCR) and CD28, phosphatidyl inositol 3-kinase (PI3K) leads to activation of the serine/threonine kinase Akt, which subsequently controls mTOR activity. This signalling cascade promotes the glucose metabolism and protein synthesis necessary for T-cell activation, proliferation and differentiation into CD4+ T helper type 1 (Th1), Th2 and Th17 subsets. The PI3K–Akt–mTOR axis also promotes down-regulation of secondary lymphoid organ (SLO) homing receptors CD62L, CCR7 and S1P1. Antigen experienced T cells, therefore, home to their respective non-lymphoid tissues. (b) Inhibition of mTOR via rapamycin or genetic deletion reduces protein synthesis and T-cell proliferation, and promotes differentiation toward anergic, CD4+regulatory T (Treg) cell and CD8+ memory cell subsets. Rapamycin-mediated inhibition of mTOR causes T effector cells to re-express CD62L and CCR7 and home to secondary lymphoid organs.
